Regulon: RTG3 regulon
Organism: Saccharomyces cerevisiae S288c
Source: YEASTRACT+
Targets: 1311 genes: 237 with DNA binding evidence, 1144 with expression evidence, 70 with both
Sign: positive means that the factor raises the gene's expression
Systematic name: YBL103C
Product: Rtg3p

EMSA (direct evidence; Liu 1999, PMID 10490611). Strain PSY142. Condition: rho+ cells cultivated in YNB 5% glucose + 0.01% glutamate. Genes bound (1):
CIT1

Chip-on-chip (direct evidence; Harbison 2004, PMID 15343339). Strain S288c. Condition: YPD medium; mid-log phase. Genes bound (10):
HMRA2, CSN9, NVJ3, SPS2, RML2, SAK1, OSI1, ATP25, MRPL24, SPC29

ChIP-exo (direct evidence; Holland 2019, PMID 30976803). Strain CEN.PK 113-5D. Condition: Cells were cultivated in chemostats in anaerobic glucose limited medium with a dilution rate of 0.1 h-1 at 30.C. Samples were collected after steady state was achieved for 48-60 h. Genes bound (8):
CIT2, DLD3, PYC1, YAP1801, MPC2, MRS3, ACO1, SPO24

ChIP-exo (direct evidence; Holland 2019, PMID 30976803). Strain CEN.PK 113-5D. Condition: Cells were cultivated in chemostats in ethanol limited medium with a dilution rate of 0.1 h-1 at 30.C. Samples were collected after steady state was achieved for 48-60 h. Genes bound (31):
CIT2, ADY2, UGA3, ADR1, ATO3, DLD3, YAT2, MET6, IES5, PYC1, YAP1801, MPC2, MRS3, COY1, ACO1, ADH3, SPG4, CUS1, YHM2, CIT1, MAM3, CRC1, CPA1, FAA1, GDH1,
ACS1, FLC2, YAT1, ACH1, ARG3, SPO24

ChIP-exo (direct evidence; Holland 2019, PMID 30976803). Strain CEN.PK 113-5D. Condition: Cells were cultivated in chemostats in respiratory glucose limited medium with a dilution rate of 0.1 h-1 at 30.C. Samples were collected after steady state was achieved for 48-60 h. Genes bound (20):
CIT2, ADY2, DLD3, YAT2, PYC1, YAP1801, MPC2, MRS3, ACO1, SPG4, CIT1, MAM3, CRC1, FAA1, GDH1, NCE102, ACS1, FLC2, YAT1, SPO24

ChIP-exo (direct evidence; Holland 2019, PMID 30976803). Strain CEN.PK 113-5D. Condition: Cells were cultivated in chemostats in nitrogen limited medium with a dilution rate of 0.1 h-1 at 30.C. Samples were collected after steady state was achieved for 48-60 h. Genes bound (2):
ACO1, SPO24

ChIP-exo (direct evidence; Rossi 2021, PMID 33692541). Strain BY4741. Condition: YPD medium, 25.C. Genes bound (24):
YCR006C, GAL3, SNQ2, GNP1, SMT3, DLD3, BRP1, RGI2, VHR1, YKR041W, UTH1, CCW12, HOG1, ACO1, STT4, IDH1, NCE103, ATG40, PDR5, ENV9, SRL1, DIP5, GLN1, YIR018C-A

ChIP (direct evidence; PMID 37099808). Strain 288c. Condition: YNB medium. Genes bound (5):
STP1, GCN4, GLN3, MUP1, SSY5

ChIP (direct evidence; PMID 37920568). Strain CLA1. Condition: MM medium + Ala as nitrogen source. Genes bound (3):
CIT2, ALT2, HXT2

Chip-on-chip (direct evidence; Lee 2002, PMID 12399584). Strain S288c. Condition: YPD medium; mid-log phase. Genes bound (72):
EXO5, POP7, YCL065W, YCR018C-A, HTL1, OCA4, HMRA2, GID12, MTF2, ERP3, RMD1, YDR131C, CSN9, EFT2, TOM1, PRP3, RSM28, SPS2, FIT1, RMD6, RML2, MNN1, NOP16, VFA1, FAR7,
ROG3, YGL159W, ERG26, ENV11, BTN2, BUB1, SLH1, COX6, LRP1, LIN1, PRM2, RCY1, PET130, MCH2, FRE2, COS9, COY1, OSI1, ECM9, FOX2, YKR040C, TGL4, FLO10, YCT1, DNM1,
REX3, HOG1, DBP9, YLR317W, ATP25, GYL1, MRPL24, ROY1, PYP1, CTR9, PHO80, SPP2, KAP120, SGE1, MYO4, NUP170, BET4, SNR67, YNCL0032C, YNCK0010W, MATA1, MATA2

Chip-on-chip (direct evidence; Harbison 2004, PMID 15343339). Strain S288c. Genes bound (68):
YMC2, MAK31, HSP30, YCR090C, ADH7, AAD3, COX9, IDP1, YDR042C, OCA6, DOS2, SHU2, PET100, TVP23, ARO1, RAD34, CWC21, KRE2, FPR2, DLD3, YEL010W, PRP22, MEI4, ARG56, ENV11,
UPF3, BTN2, CRM1, YGR272C, ARG4, YAP1801, MPC2, VHR1, DAL2, CAL4, CPA2, YMR1, BAT2, ECM9, BPT1, MLO50, YLR140W, RRN5, PDR8, BOP2, YLR302C, ACO1, STB4, YMR135W-A, FPY1,
TAF7, MTF1, HOR7, YNL134C, IDH1, NCE103, RLP7, DOM34, CIT1, CSS3, PLC1, GIP3, ISU1, CIT3, SGE1, GDH3, ECM13, YDR210C-D

Chip-on-chip (direct evidence; Harbison 2004, PMID 15343339). Strain S288c. Condition: SC medium; mid-log phase. Genes bound (32):
YCR018C-A, MAK32, MTF2, SLX5, ENA1, RSM10, SED1, HIM1, GNP1, SMT3, NOP16, IGD1, ZRT1, YGR050C, SPO75, ORC3, SRL2, ZRT2, TAD3, EST2, AFG2, TIM23, IDH2, YOR302W, CPA1,
IRC16, YPR039W, TIP41, ARG3, LYS20, YER138C, YDR210C-D

Chip-on-chip (direct evidence; Workman 2006, PMID 16709784). Strain S288c. Genes bound (33):
ENP1, MAK32, OCA4, TMA17, YDR131C, SWI5, HSP42, CSN9, NVJ3, RNH202, SPS2, DLD3, NOP16, KAP123, NSA2, IGD1, NQM1, ECM29, GRE3, OM45, ROQ1, CPA2, URA1, YNK1, TRM2,
RLP24, GSY2, TMA10, NOG2, NOG1, RRP12, CLB2, BDH2

Northern blot - wt vs TF mutant (indirect evidence; Liu 1999, PMID 10490611). Strain PSY142. Condition: rho0 cells cultivated in YP medium with 2% raffinose. Genes positively regulated (5):
CIT2, ACO1, IDH1, CIT1, IDH2

lacZ - wt vs TF mutant (indirect evidence; Liu 1999, PMID 10490611). Strain PSY142. Condition: rho0 cells cultivated in YP medium with 2% raffinose. Genes positively regulated (1):
CIT1

lacZ - wt vs TF mutant (indirect evidence; Liu 1999, PMID 10490611). Strain PSY142. Condition: rho0 cells cultivated in YP medium with 5% glucose. Genes positively regulated (1):
CIT1

lacZ - wt vs TF mutant (indirect evidence; Liu 1999, PMID 10490611). Strain PSY142. Condition: rho+ cells cultivated in YP medium with 2% raffinose. Genes positively regulated (1):
CIT1

lacZ - wt vs TF mutant (indirect evidence; Liu 1999, PMID 10490611). Strain PSY142. Condition: rho+ cells cultivated in YP medium with 5% glucose. Genes positively regulated (1):
CIT1

 (Chelstowska 1999, PMID 10509019). Strain S288c. Genes regulated, sign not stated (1):
DLD3

lacZ - wt vs TF mutant (indirect evidence; Hallstrom 2000, PMID 10980204). Strain S288c. Genes regulated, sign not stated (1):
PDR5

Northern blot - wt vs TF mutant (indirect evidence; Hagerman 2002, PMID 12393187). Strain Rtg1wt (ALFA ura3 leu2 lys2). Condition: Early log phase cells treated with YN medium supplemented with 1 mM oleate for 2 h. Genes positively regulated (1):
COQ5

lacZ - wt vs TF mutant (indirect evidence; Hagerman 2002, PMID 12393187). Strain Rtg1wt (ALFA ura3 leu2 lys2). Condition: Cells expressing pCOQ5-lacZ grown in YN medium supplemented with 1 mM oleate for 18 h. Genes positively regulated (1):
COQ5

Northern blot - wt vs TF mutant (indirect evidence; Guaragnella 2003, PMID 12966084). Strain S288c. Condition: YPRaffinose medium. Genes positively regulated (2):
CIT2, DIP5

lacZ - wt vs TF mutant (indirect evidence; Guaragnella 2003, PMID 12966084). Strain S288c. Condition: YPRaffinose medium. Genes positively regulated (1):
ATO3

Western blot - wt vs TF mutant (indirect evidence; Chen 2007, PMID 17698960). Strain S288c. Condition: YPD medium; mid-log phase. Genes positively regulated (1):
ACO1

GFP - wt vs TF mutant (indirect evidence; Neklesa 2009, PMID 19521502). Strain BY4743. Condition: 15 hour growth in YPD medium containing 20 ng/mL of rapamycin. Genes negatively regulated (1):
DAL80

Northern blot - wt vs TF mutant (indirect evidence; Pastor 2009, PMID 19720830). Strain S288c. Condition: Osmotic stress; Exponential phase cells cultivated in YPD growth medium supplemented with 0.4 M NaCl. Genes positively regulated (3):
COX6, SDH2, CIT1

RT-PCR - wt vs TF mutant (indirect evidence; Chen 2010, PMID 20086012). Strain S288c. Condition: SD medium early stationary phase. Genes positively regulated (3):
CIT2, DLD3, SWE1

lacZ - wt vs TF mutant (indirect evidence; Chen 2010, PMID 20162531). Strain BY4742. Condition: CIT2-lacZ reporter gene was transformed into a wt vs isogenic bHLH knock-out RO+ strains (DELTArtg3 with mitochondrial DNA). CIT2-lacZ expression was assayed from cultures grown in the absence (I-C-) or presence of inositol and choline (I+C+) containing either low-phosphate (Pi low) or high-phosphate (Pi high). Genes positively regulated (1):
CIT2

RT-PCR - wt vs TF mutant (indirect evidence; Chen 2010, PMID 20162531). Strain BY4742. Condition: CIT2-lacZ reporter gene was transformed into a wt vs isogenic bHLH knock-out RO+ strains (DELTArtg3 with mitochondrial DNA). CIT2-lacZ expression was assayed from cultures grown in the absence (I-C-) or presence of inositol and choline (I+C+) containing either low-phosphate (Pi low) or high-phosphate (Pi high). Genes positively regulated (1):
CIT2

lacZ - wt vs TF mutant (indirect evidence; Chavel 2010, PMID 20333241). Strain SIGMA1278b. Condition: FUS1-lacZ expression in wt vs DELTArtg3 was monitored in the indicated strains in mid-log phase grown in YEPD medium. Genes positively regulated (1):
FUS1

Microarray analysis - wt vs TF mutant (indirect evidence; Reimand 2010, PMID 20385592). Strain S288c. Condition: YPD medium; mid-log phase. Genes negatively regulated (1):
TVS1

Microarray analysis - wt vs TF mutant (indirect evidence; Reimand 2010, PMID 20385592). Strain S288c. Condition: YPD medium; mid-log phase. Genes positively regulated (1):
YML094C-A

lacZ - wt vs TF mutant (indirect evidence; Shetty 2010, PMID 20935143). Strain S288c. Condition: Without Inositol and Choline high phosphate. Genes positively regulated (1):
INO1

lacZ - wt vs TF mutant (indirect evidence; Shetty 2010, PMID 20935143). Strain S288c. Condition: Without Inositol and Choline low phosphate. Genes positively regulated (1):
INO1

RT-PCR - wt vs TF mutant (indirect evidence; Miceli 2011, PMID 22303396). Strain S288c. Condition: YPD medium; mid-log phase. Genes positively regulated (1):
CIT2

Northern blot - wt vs TF mutant (indirect evidence; Ruiz-Roig 2012, PMID 22956768). Strain S288c. Condition: NaCl (osmotic stress). Genes positively regulated (3):
CIT2, DLD3, PYC1

RT-PCR - wt vs TF mutant (indirect evidence; Barreto 2012, PMID 23039231). Strain S288c. Condition: Without KCl. Genes positively regulated (2):
CIT2, DLD3

Western blot - wt vs TF mutant (indirect evidence; Podholová 2016, PMID 26992228). Strain S288c. Condition: strains occurring in alkali phase, Lower and upper regions cells separated from 14-day-old giant colonies. Genes positively regulated (1):
ADY2

Western blot - wt vs TF mutant (indirect evidence; Podholová 2016, PMID 26992228). Strain S288c. Condition: strains occurring in alkali phase,  Lower and upper region cells separated from 14-day-old giant colonies. Genes positively regulated (1):
ATO2

GFP - wt vs TF mutant (indirect evidence; Zyrina 2017, PMID 27864171). Strain S288c. Condition: Cells were grown overnight at 30.C with 106 rotary shaking (250 rpm) to the density of 2 x 106 cells mL-1 in liquid YPD medium. Genes negatively regulated (1):
TRX2

GFP - wt vs TF mutant (indirect evidence; Zyrina 2017, PMID 27864171). Strain MATa his3DELTA1 leu2DELTA0 met15DELTA0 ura3DELTA0 TRX2-GFP. Condition: Trx2-GFP mutant vs Trx2-GFP DELTArtg3 mutant: cells were grown in YPD medium. Genes negatively regulated (1):
TRX2

GFP - wt vs TF mutant (indirect evidence; Zyrina 2017, PMID 27864171). Strain S288c. Condition: SOD2 repressed cells were grown overnight at 30.C with 106 rotary shaking (250 rpm) to the density of 2 x 106 cells mL-1 in liquid YPD medium. Genes positively regulated (1):
IDH1

GFP - wt vs TF mutant (indirect evidence; Zyrina 2017, PMID 27864171). Strain MATa ade2-1 trp1-1 can1-100 leu2-3,112 his3-11,15 ura3 cdc13-1 IDH1-GFP. Condition: Idh1-GFP mutant vs Idh1-GFP DELTArtg3 mutant: cells were grown in YPD medium. Genes positively regulated (1):
IDH1

RT-PCR - wt vs. TF mutant (indirect evidence; Chow 2019, PMID 30842272). Strain S1278b. Condition: YEP-Gal (2% agar), 24h. Genes positively regulated (1):
SUC2

RT-PCR - wt vs TF mutant (indirect evidence; Chow 2019, PMID 31053593). Strain PC538. Condition: YPD medium. Genes positively regulated (4):
CIT2, FLO11, PGU1, CIT3

RT-PCR - wt vs TF mutant (indirect evidence; Chow 2019, PMID 31053593). Strain PC538. Condition: YPD medium. Genes negatively regulated (2):
AMA1, SSP2

RT-PCR - wt vs TF mutant (indirect evidence; Romero 2019, PMID 31394264). Strain BY4741. Condition: 30.C in SC  (+Fe) and SC with 100 microM BPS (-Fe) for 9 hours. Genes positively regulated (2):
CIT2, DLD3

Western blot - wt vs TF mutant (indirect evidence; Guaragnella 2021, PMID 34060034). Strain W303-1B. Condition: YPR medium: 1% Yeast extract (DIFCO), 2% Bacto Peptone (DIFCO), 2% raffinose. Genes positively regulated (1):
CIT2

Beta-gal - wt vs TF mutant (indirect evidence; PMID 35316765). Strain BY4741. Condition: SC medium. Genes positively regulated (1):
DLD3

Beta-gal - wt vs TF mutant (indirect evidence; PMID 35316765). Strain BY4741. Condition: SC medium + 50microM DHS. Genes positively regulated (1):
DLD3

Northern blot - wt vs TF mutant (indirect evidence; PMID 37920568). Strain CLA1. Condition: MM medium GABA + Ala as nitrogen source. Genes positively regulated (1):
CIT2

Northern blot - wt vs TF mutant (indirect evidence; PMID 37920568). Strain CLA1. Condition: MM medium GABA + Ala as nitrogen source. Genes negatively regulated (1):
ALT2

RT-PCR - wt vs TF mutant (indirect evidence; PMID 37920568). Strain CLA1. Condition: MM medium GABA + Ala as nitrogen source. Genes positively regulated (5):
ATP6, COB, OLI1, COX2, COX3

RT-PCR - wt vs TF mutant (indirect evidence; PMID 37920568). Strain CLA1. Condition: MM medium GABA as nitrogen source. Genes positively regulated (5):
ATP6, COB, OLI1, COX2, COX3

 (Liao 1993, PMID 8422683). Strain S288c. Genes regulated, sign not stated (3):
ACO1, IDH1, IDH2

Northern blot - wt vs TF mutant (indirect evidence; Jia 1997, PMID 9032238). Strain S288c. Condition: logarithmic-phase cultures grown on YPR medium (YP + 2% raffinose). Genes positively regulated (1):
CIT2

Microarray analysis - WT vs TF Deletion (indirect evidence; Epstein 2001, PMID 11179416). Strain PSY142. Condition: Grown at 30°C in YP (1% yeast extract, 2% bacto peptone, Difco, Detroit, MI) 2% raffinose medium. Genes negatively regulated (75):
TFC1, YBR174C, SWD3, YBR197C, PDI1, SRO9, LEU2, BUD3, CIT2, GIT1, EMA35, CMR1, IDP1, SYO1, YDL062W, PUS9, MRH1, YDR112W, MKC7, YAT2, HIS1, ZNF1, QCR6, NCS6, RPL9A,
OLE1, LEU1, YHB1, CPD1, BIO2, SPL2, BAT1, EFM4, HXT9, REE1, MEF2, URA1, LTV1, OAC1, DHR2, SDH2, ACO1, AFG2, PHO84, AIM33, NDE1, YHM2, YMR265C, MGS1, COX5A,
CIT1, BIO4, COS10, NDJ1, IZH4, IRC14, IDH2, TUF1, FUM1, YPL245W, RMI1, CIT3, PDH1, SEF1, YBL065W, YBL055C, TOD6, PSY4, ECM13, FUI1, PIM1, ACH1, YBL012C, YRO2, PFF1

Microarray analysis - WT vs TF Deletion (indirect evidence; Epstein 2001, PMID 11179416). Strain PSY142. Condition: Grown at 30°C in YP (1% yeast extract, 2% bacto peptone, Difco, Detroit, MI) 2% raffinose medium. Genes positively regulated (126):
DUR12, HAB1, SUL1, MAL32, CHA1, GLK1, AGP1, HXT15, GDH2, TMA17, MRK1, NRG1, ARO10, PDR15, FIT1, YER066C-A, RGI1, RAD51, SPI1, YER158C, AQY3, LAM5, GAT1, HXT10, GSY1,
POX1, RAD54, MIG1, YGR035C, YGR079W, PDC6, YGR130C, YTA7, MAL12, ARN2, AIM17, PUT2, ARO9, YHR140W, OYE2, AIM46, GUT2, COX5B, PFK26, AIM19, RGI2, PIG2, VID28, TIR3, RPL39,
YAK1, NCA3, BBC1, HXT16, HYM1, NNK1, YPF1, PHD1, LAC1, GAP1, GLG1, YKR075C, PTR2, MMP1, ALT1, YPS1, TIS11, PUT1, GID11, YLR177W, ATG26, MSC3, TMA10, YLR345W, CIS1,
ATG33, BDF1, YML131W, MSC1, TSL1, YMR007W, EIS1, SPG5, FET4, BNI1, ATX1, SPS19, MEP2, YNL134C, ESBP6, IDP3, SIS1, YOL153C, YOL099C, HMS1, GLO4, RGS2, AZF1, ATG40, GAC1,
WTM1, YOR248W, TPO4, CPA1, MCH5, ALD4, FIT2, FIT3, USV1, UIP4, SET6, PEP4, PXA1, CAR1, SEC16, LEE1, ATH1, MEP3, NCE102, YPR150W, SUE1, CUR1, GDB1, IML2, PRY3,
GIP2

Microarray analysis - WT vs TF Deletion (indirect evidence; Reimand 2010, PMID 20385592). Strain BY4741; S288C; R1158. Condition: Standard YPD conditions Dataset ewxtracted from The Longhorn Array Database (LAD). Transcription factor gene deletion. Genes positively regulated (365):
FES1, YMC2, OPY1, CKS1, APD1, CDC28, YSY6, ARL1, TYR1, RPS6B, RPS9B, RPL21A, GPX2, SRB6, TRS20, YPT10, DPB3, APM3, BSD2, CTP1, HMLALPHA2, KRR1, RRP7, CIT2, RVS161,
HMRA2, YDL241W, DTD1, TRM8, RPL35A, YDL187C, RPL35B, RDI1, YFH1, RPL13A, RPL31A, LHP1, YDL050C, PUS9, YDL023C, GPD1, YDL012C, PAA1, SED1, GRX3, ALT2, YDR112W, RUB1, CTH1, TAF10,
HSP42, RAV2, YDR209C, CPP2, GLO2, RNH202, RTT103, HNT2, TIM11, FCF1, CNL1, RPS17B, SDC1, PHO8, SMT3, VMA8, YEL028W, SMB1, CHZ1, YPT31, EDC2, RPL34A, ALD5, UBC6, RPS26B,
ISC10, EMP47, RPL22B, CAF16, WWM1, YPI1, RPN11, UBP6, QCR6, COS12, TAN1, EMC4, CUP2, ARO2, MLC1, RPL28, USE1, RPL24A, LEU1, SWC4, MCY1, VMA7, SCM4, RPL11B, RRP46,
RPS23A, COG2, PRE9, LSB1, YGR137W, TPO2, BTN2, ECL1, RPL24B, SER2, ZPR1, PUP2, FOL2, RTT102, CAB4, RPL8A, GOS1, RPL27A, ARD1, ARG4, SLT2, CUP1-1, CUP1-2, VMA22, PAN5,
PCL5, LSM12, CRP1, SOL3, GND1, SET5, BAT1, REV7, PRM5, HIS5, LYS12, SEC28, ARC15, GPP1, RPL34B, AGE2, EMC5, LYS1, NRE1, HXT8, ACO2, YJL182C, ERG20, QCR8, RPA34,
SFH5, NIT2, LSM1, ILV3, CYC1, MOG1, URA1, YRA2, ADD66, YKT6, ELF1, RPS27A, DBR1, RPC25, MRP8, OAC1, VPH2, YKL030W, MAE1, ATP7, CCE1, MRT4, MET14, NTR2, YLL037W,
RTT109, AAT2, RPL15A, COX12, MLO50, RPL22A, BUD28, RPL10, YLR076C, SRN2, SMD3, RNH203, RPS31, UPS2, NCW2, NMT1, NOP56, YKE2, CPR6, YLR217W, YLR225C, BNA5, YPT6, TMA7, RPS30A,
SEC72, YLR294C, ACO1, RPL38, YLR349W, ADE13, BER1, PUN1, URA4, RPN13, TSR2, RPS1A, FPR4, YML108W, GIM5, RPL6A, RPS1B, RPS17A, MIX17, ADI1, MCM1, ARG7, UBX4, MOT3, ABF2,
SDD2, MED11, ADE17, GID8, GAT2, RPL13B, NDE1, TIF34, FPY1, ADD37, HSC82, RPL36A, ERG8, YHM2, GFD1, TIF11, YKU70, GSR1, DYN3, ADE4, PRE5, DIA1, YMR321C, ZIM17, RPS19B,
GIS2, RPA49, CHS1, RPS3, YNL174W, IGO1, CUZ1, YCK2, YNL150W, PGA2, LSM7, RAS2, RPS7B, RHO2, RPL9B, YDJ1, COX5A, GPI15, IDH1, HHT2, HHF2, SIS1, CIT1, RPC34, SMM1,
AGA1, LYS9, COS10, DCP1, NOP8, RIB4, CDC33, MDH2, RPS19A, MDY2, ZEO1, RFC4, ATP19, ARG1, OPI10, TSR4, CMK2, YOL014W, SFM1, STI1, PEP12, DBP5, ETT1, TMC1, MSA1,
VPS21, SER1, BFR1, HIS3, YOR203W, RPB10, RCN2, YOR225W, ISU2, MGE1, RPN8, RBL2, TPO4, MOD5, CAF20, YOR277C, MBF1, SNC2, SNX3, YOR385W, SAM4, RPL36B, SUI3, CHP1, ETL1,
OXR1, TAF14, IDI1, GLR1, RPS6A, RPS9A, RPL21B, GCR1, YPL071C, YFS1, SWI1, ATP20, ARO7, FCY1, LTP1, GDB1, POP5, SYN8, ADE1, KIN3, RTG3, RPL32, SHP1, YBL028C, RPL19B,
LSM2, POP8, RCR1, HHF1, HHT1, TRM7, NRG2, BAP2, HSP26, UBC4, RPL19A, RFC5, PEP8, LYS20, LYS21

Microarray analysis - WT vs TF Deletion (indirect evidence; Reimand 2010, PMID 20385592). Strain BY4741; S288C; R1158. Condition: Standard YPD conditions Dataset ewxtracted from The Longhorn Array Database (LAD). Transcription factor gene deletion. Genes negatively regulated (99):
VID24, MBA1, FTH1, MAL33, AGP1, HMRA1, GDH2, PST2, ILT1, TVP15, CCC2, HXT7, SIT1, MIG3, FTR1, PDA1, HSP12, DUG1, YFR056C, IRC7, SUA5, SCW11, UGA1, ARN2, ARN1,
VMR1, DUR3, PUT2, YHR214W, YHR214W-A, CPS1, BNA1, JHD2, YJR146W, BAT2, YJR149W, DAN1, APE1, MSN4, LAC1, GAP1, PTR2, RIX7, NFG1, ALT1, TIS11, PUT1, YLR156W, TAG1, PDR8,
ECM38, GAS2, CIS1, YLR416C, CAR2, YML131W, NTE1, HUG1, RCH1, PGM2, ICY1, SCS7, BOR1, NAR1, NPR1, MEP2, POR1, YOL150C, PFK27, MCH4, YOL118C, RRI2, NDJ1, PFA4, TIR2,
TCB1, HER1, WTM1, MCH5, COT1, YOR333C, ALD4, FIT2, FIT3, OYE3, PEP4, ODC1, CAR1, ECM23, MEP3, MRP2, SSA1, YAR061W, YAR064W, YAR068W, FLR1, NET1, YCL074W, AAP1

RNA-seq - wt vs TF mutant (indirect evidence; Chow 2019, PMID 31053593). Strain PC538. Condition: YEP-Gal solid medium for 24 hr. Genes positively regulated (374):
SEO1, AGP2, ICS2, AMN1, GDT1, PDB1, PCA1, PHO89, KTA1, CIT2, ADY2, YCR013C, RPS14A, ELO2, YIH1, TAH1, YCR087W, ADH7, YDL241W, YPD1, YDL218W, GDH2, RPP1B, EXP1, COX9,
IDP1, RPS29B, KNH1, NPC2, NOP1, RPL4B, EHD3, ENA5, ENA1, RPS13, RTR2, SED1, ALT2, YDR133C, CCW22, SDH4, LYS4, PMP3, ASP1, HXT6, HXT3, ARO10, ATO3, EFT2, RPS17B,
ITR1, GNP1, YDR509W, SDH7, SNA2, FIT1, DLD3, HPA3, SIT1, UTR2, UTR5, SNU13, NTF2, TIR1, FAA2, YAT2, CHO1, GPP2, VTC1, YER084W, IES5, RPS8B, YER121W, FTR1, ACT1,
AGX1, STE2, HSP12, YFR018C, RPL29, YFR035C, DUG1, COS12, YGL258W-A, ZRT1, HXK2, MTO1, ADE57, POX1, SCS3, YGK1, MPC1, PYC1, MSB2, POP6, RPL26B, YGR064W, PCP1, QCR9, TDH3,
YCH1, CIR1, RTA1, BNS1, SPG1, MPC3, TNA1, YGR266W, SCW4, BGL2, UPA1, BIO2, GUT1, RIM4, TIM10, RPS27B, THR1, YHR033W, SRB2, COX6, ARO9, SPS100, CHS7, YHR214W, YHR214W-A,
SUC2, GUT2, PRM5, LYS12, CAB2, RGI2, YIL055C, GPP1, RPL2B, BAR1, URM1, YIA6, FLO11, MRS1, YPS6, NUC1, ACO2, ELO1, RPS22A, RPL39, BUD19, CIS3, TIM17, RPS21B, URA2,
RPE1, TDH2, SPC1, TES1, YJR020W, OPI3, MIR1, BNA2, RPL43B, ADO1, IBA57, HOM6, BAT2, PGU1, FRE2, DPH2, FAT3, PIR1, SDH3, KTI12, GFA1, CWP2, CWP1, HOT13, TEF4,
YKL030W, MAE1, URA6, RPL14A, MRPL13, FOX2, YKR012C, PRY2, YKR040C, TIF1, TRZ1, MMP1, PAU17, POM33, PUF3, AFB1, YLR041W, NFG1, NRS1, BMT6, CCW12, PUT1, SHH4, UPS2, BOP2,
EXG1, YLR339C, RPP0, DIC1, YLR349W, ELO3, RPS29A, CCW14, COX8, CTR3, URA4, DIF1, CAR2, ERO1, PHO84, YML122C, YML108W, URA5, CUE4, YML090W, YML089C, AIM33, ATP18, SML1, CAT2,
CGI121, APT1, ADI1, HXT2, RCH1, ARG80, ADH3, SPG4, ASC1, ADE17, PKR1, REC114, SIP18, TOM40, MRPL44, RPS10B, YHM2, GTO3, HOR7, COX7, ADH2, FET4, WSC2, NAR1, SSB2,
SPS19, YNL195C, ALF1, YNL058C, YIP3, YNL043C, IDH1, IDP3, CIT1, ATO2, TIM23, CPR8, SOL1, MRX15, AGA1, LYS9, ENB1, ZPS1, PEX11, RIB4, SMF1, RPS19A, SHR5, YPQ1, ATP19,
PSK2, RPP2A, GAS5, YOL014W, RSB1, LPX1, CRC1, IRC14, IDH2, LSC1, RPS28A, MPC54, RPS30B, YOR186W, HIS3, SRL1, YOR248W, FSF1, RPS10A, CPA1, SPS4, SFG1, SNC2, YOR338W, PUT4,
CIN1, ALD4, FRE3, FIT2, FIT3, ATP15, DIP5, FUM1, YAH1, CIN2, GRE1, FMP40, YIG1, CSM4, PXA1, ISU1, ODC1, SSU1, PDR12, SKS1, CIT3, PDH1, ICL2, YPR015C, ATP20,
YPR027C, GLN1, JID1, FCY1, SPE3, YPR078C, TEF1, ALE2, CTR1, TOM5, DPM1, AQY1, GDH3, ACS1, ATS1, ADE1, YAT1, YAR068W, RTG3, ATP1, YBL083C, ALG3, YBL081W, SSA3, FUI1,
PET9, ACH1, GPI18, CDS1, RPL4A, BAP2, TAT1, COA3, TDH1, LYS20, YDR524C-B, DPI8, HSK3, CMC4, SPO24, SNR42, SCR1, MIN7, YCL048W-A, DPC7, MRA1, YBR076C-A, YER137W-A, YHR063W-A

RNA-seq - wt vs TF mutant (indirect evidence; Chow 2019, PMID 31053593). Strain PC538. Condition: YEP-Gal solid medium for 24 hr. Genes negatively regulated (246):
YBR138C, APD1, SSE2, SMP1, YPC1, DER1, COS111, MTC4, HBN1, YCR006C, PET18, COS7, ADY3, GUD1, HO, ASF2, ATG9, ATG20, NSE4, MPS1, NRG1, DOA4, FMP16, VTC5, YDR154C,
CPR1, HSP42, YDR274C, IAT4, DIT1, TSA2, HSP31, YRF1-1, DSF1, HXT13, PRB1, HHY1, GLC3, PRP22, HEM14, PHM8, ERG28, PIC2, FCY21, ICL1, YER066C-A, RGI1, DSE1, COM2, COG3,
TMT1, DAK2, ZNF1, LAM5, PAU5, VAM7, SIP2, STR3, TOS8, MPS2, SGF73, PKP2, OLE1, RIM8, OCH1, SCW11, ALK1, SCM4, GID10, ROM1, YGR122W, YGR126W, SKN1, THI4, RNR4,
AZR1, AMA1, YHB1, RIE1, IMA1, YHL050C, COS8, ECM34, WSC4, SNF6, DUR3, ETP1, YHL008C, NEM1, PPE1, ATG7, STB5, PTH1, NVJ1, NIT1, QDR2, HOS4, COX5B, PIG2, PDR11,
TIR3, DAL3, MGA2, NRE1, GTT1, TOH1, HAL5, FBP26, VPS35, SET4, TPH3, ANB1, PTK2, MNN14, YJR096W, YJR098C, YMR1, RSF2, DAN1, YJR154W, YKL202W, MNN4, TGL1, RMA1, YKL131W,
MSN4, PHD1, SPC42, BYE1, SET3, SPO14, YSR3, YLL067C, GTT2, YLL056C, PAU23, APC9, AHP1, TFS1, ATG26, CLB4, CRR1, YLR232W, SYM1, NDL1, YLR297W, CDA2, TUS1, YML131W, MSC1,
HUG1, PSP2, GIS4, PLB2, YMR007W, RSF1, HOF1, CCS1, IOC4, ARG7, RCO1, YMR090W, ATG16, CVM1, DDR48, YMR173W-A, MMT1, YMR181C, ICY1, CEF1, ADG3, RSN1, SCW10, SNO4, ERR3,
PCL1, GOR1, CNM67, YNL208W, YNL134C, NST1, KTR5, EGO4, BIO5, DSE4, HXT17, HPF1, GRE2, RTC1, RRI2, MSN1, SKM1, IZH4, AVO1, IZH2, TIR4, TIR2, AUS1, PEP12, RGS2,
GCY1, DCS2, SYC1, STE13, HES1, SSP2, MUM3, MEK1, ATF1, AMF1, YOR389W, HSP33, PBI1, TPK2, UIP4, YPL185W, CUP9, OYE3, DAP1, MUK1, RGL1, LEE1, SWI1, CIP1, RLF2,
MRL1, TPO3, TDA6, ATG13, GPB2, PEX22, MRX3, AST1, KIP1, REG2, YBR051W, NRG2, SIP4, DPA10, MIP6, LSR1, MNC1, YPR145C-A, YER067C-A, YHL034W-A, YHR182C-A
